Associations between the microbiome and host gene expression and pathways in humans
Genomics of host-microbiome interactions in humans. Pamela Ferretti, et al. Nat Rev Genet. 2026 Jan;27(1). PMC13152680, F5

Depicted are known associations between gut microorganisms and microbial pathways with host gene expression and pathways across various body sites—including the oral cavity, lungs and airways, skin, gut, cervicovaginal region, and breast milk—and in different health conditions. These associations vary by body site and disease state, suggesting that niche-specific microbes may both influence and respond to host gene expression through diverse biological pathways. The section labeled ‘Breast milk and infant gut’ refers to associations between gene expression in milk and microbial abundance in the infant gut. An overview of the body sites and diseases studied in the papers whose findings were used to generate this network figure is provided in Supplementary Table 385–90,92–94,151

Candidate Homo sapiens genes, from OCR of the figure and alias matching: CXCL11, MMP9, CXCL10, MMP3, CBX7, PRKN, IRAK1, CCL3, SOCS3, S100A9, KYNU, CCR2, FPR1, RIPK4, PLA2G4A, RAC1, CXCL6, CCL20
